Organism: Streptococcus pneumoniae (strain Taiwan19F-14)

Sub-pathway: malonyl-CoA from acetyl-CoA
Step 1 of 1: Acetyl-coenzyme A carboxylase carboxyl transferase subunit alpha, gene accA (SPT_0464), UniProt C1CPT7, EC 2.1.3.15
  N(6)-carboxybiotinyl-L-lysyl-[protein] + acetyl-CoA = N(6)-biotinyl-L-lysyl-[protein] + malonyl-CoA [RHEA:54728]
  Location: Cytoplasm
  Function: Component of the acetyl coenzyme A carboxylase (ACC) complex. First, biotin carboxylase catalyzes the carboxylation of biotin on its carrier protein (BCCP) and then the CO(2) group is transferred by the carboxyltransferase to acetyl-CoA to form malonyl-CoA.
  Evidence for the pathway: by sequence model

Pathway: malonyl-CoA biosynthesis (lipid metabolism) in Streptococcus pneumoniae (strain Taiwan19F-14).
